Compound: Diphenhydramine salicylate
KEGG compound C14015

## Properties
  Formula: C17H21NO. C7H6O3
  Exact mass: 393.1940
  Mol weight: 393.47

## Comment
  Same as: D02419

## Cross-references
  CAS: 7491-10-3
  PubChem: 854256
  ChEBI: 34720 4636
  NIKKAJI: J280.985K
